H2BC3 (histone cluster 1, H2bb)
Signalling relations curated in SPIKE. Organism: Homo sapiens.

Upstream: RNF20-RNF40 activates (+) H2BC3 by ubiquitination [Fleming 2008, PMID 18614047]
Interacts with: PARP3 (Y2H) [PMID 17145710]; NFKB2 (Y2H) [PMID 14743216, 17145710]; TNFRSF1A (Y2H) [PMID 14743216, 17145710]